mmu-miR-5104
Mus musculus, miRTarBase

Content: experimentally tested microRNA to target interactions; genes are those of the organism named

Weak evidence from HITS-CLIP, PMID 23142080 (4):
- Tbc1d8b (TBC1 domain family, member 8B)
- Cyfip1 (cytoplasmic FMR1 interacting protein 1)
- Atxn3 (ataxin 3)
- Sh2d1a (SH2 domain containing 1A)

Weak evidence from HITS-CLIP, PMID 23597149 (2):
- Wrn (Werner syndrome RecQ like helicase)
- Slc8a1 (solute carrier family 8 (sodium/calcium exchanger), member 1)

Weak evidence from HITS-CLIP, PMID 25083871 (1):
Fbxl14
